EC 1.2.1.64: 4-hydroxybenzaldehyde dehydrogenase (NAD+) (BRENDA)
Reaction: 4-hydroxybenzaldehyde + NAD+ + H2O = 4-hydroxybenzoate + NADH + 2 H+
Class: Oxidoreductases > Acting on the aldehyde or oxo group of donors > With NAD+ or NADP+ as acceptor
Synonyms: 4-hydroxybenzaldehyde dehydrogenase, HBD, p-hydroxybenzaldehyde dehydrogenase
KEGG pathways: Aminobenzoate degradation; Microbial metabolism in diverse environments; Naphthalene degradation
MetaCyc pathways: 4-coumarate degradation (aerobic); 4-coumarate degradation (anaerobic); 4-hydroxybenzoate biosynthesis I (eukaryotes); 4-hydroxybenzoate biosynthesis IV (plants); 4-hydroxymandelate degradation; D-phenylglycine degradation; benzoate biosynthesis II (CoA-independent, non-beta-oxidative); benzoate biosynthesis III (CoA-dependent, non-beta-oxidative); carbaryl degradation; mandelate degradation I; naphthalene degradation (aerobic); pinoresinol degradation; salicin biosynthesis; salicortin biosynthesis; toluene degradation to benzoate; vanillin and vanillate degradation I; vanillin and vanillate degradation II
BRENDA pathways: 4-hydroxymandelate degradation; aerobic toluene degradation

Protein in Daucus carota: studied in [Sircar 2008]; hairy root cultures [Sircar 2011]; var. early nantes [Mukherjee 2016]
Natural substrates and products in Daucus carota: 4-hydroxybenzaldehyde + NAD+ + H2O -> 4-hydroxybenzoate + NADH + 2 H+ [Mukherjee 2016]
Substrates and products in Daucus carota: 4-hydroxybenzaldehyde + NAD+ + H2O -> 4-hydroxybenzoate + NADH + H+ [Sircar 2008]; 2-hydroxybenzaldehyde + NAD+ + H2O -> 2-hydroxybenzoate + NADH + 2 H+ (12.3% relative activity compared to 4-hydroxybenzaldehyde conversion) [Sircar 2011]; 2-methoxybenzaldehyde + NAD+ + H2O -> 2-methoxybenzoate + NADH + 2 H+ (4.8% relative activity compared to 4-hydroxybenzaldehyde conversion, 2-methoxybenzaldehyde i.e. o-anisaldehyde; product: 2-methoxybenzoate i.e. o-anisic acid) [Sircar 2011]; 3-hydroxybenzaldehyde + NAD+ + H2O -> 3-hydroxybenzoate + NADH + 2 H+ (27.4% relative activity compared to 4-hydroxybenzaldehyde conversion) [Sircar 2011]; 4-hydroxy-3-methoxybenzaldehyde + NAD+ + H2O -> 4-hydroxy-3-methoxybenzoate + NADH + 2 H+ (1% relative activity compared to 4-hydroxybenzaldehyde conversion, 4-hydroxy-3-methoxybenzaldehyde i.e. vanillin; product: 4-hydroxy-3-methoxybenzoate i.e. vanillic acid) [Sircar 2011]; 4-hydroxybenzaldehyde + FAD + H2O -> 4-hydroxybenzoate + FADH2 + ? (17.6% relative activity compared to reaction with NAD+) [Sircar 2011]; 4-hydroxybenzaldehyde + FMN + H2O -> 4-hydroxybenzoate + FMNH2 + ? (11.5% relative activity compared to reaction with NAD+) [Sircar 2011]; 4-hydroxybenzaldehyde + NAD+ + H2O => 4-hydroxybenzoate + NADH + 2 H+ (preferred substrate, rapid increase in 4-hydroxybenzoic acid accumulation in Daucus carota hairy root cultures detectable between 15 and 25 days after subculture preceded by an increase in 4-hydroxybenzaldehyde dehydrogenase activity) [Sircar 2011]; 4-hydroxybenzaldehyde + NADP+ + H2O -> 4-hydroxybenzoate + NADPH + 2 H+ (70.4% relative activity compared to reaction with NAD+) [Sircar 2011]; benzaldehyde + NAD+ + H2O -> benzoate + NADH + 2 H+ (5.8% relative activity compared to 4-hydroxybenzaldehyde conversion) [Sircar 2011]; cinnamaldehyde + NAD+ + H2O -> cinnamic acid + NADH + 2 H+ (6.13% relative activity compared to 4-hydroxybenzaldehyde conversion) [Sircar 2011]; no activity with 3,4-dihydroxybenzaldehyde i.e. protocatechuic aldehyde and 3,4,5-trihydroxybenzaldehyde [Sircar 2011]
Cofactors in Daucus carota: NAD+ [Sircar 2008, Mukherjee 2016]
Metals and ions in Daucus carota: Ca2+ (1 mM chloride salt, 87.2% relative activity compared to control) [Sircar 2011]; Co2+ (1 mM chloride salt, 67.5% relative activity compared to control) [Sircar 2011]; Cu2+ (1 mM chloride salt, 34.7% relative activity compared to control) [Sircar 2011]; Fe2+ (1 mM chloride salt, 93.6% relative activity compared to control) [Sircar 2011]; Mg2+ (1 mM chloride salt, 88% relative activity compared to control) [Sircar 2011]; Mn2+ (1 mM chloride salt, 80.6% relative activity compared to control) [Sircar 2011]; Zn2+ (1 mM chloride salt, 49.9% relative activity compared to control) [Sircar 2011]
Activators (+) in Daucus carota: methyl jasmonate (0.1 mM, HBD activity is uplifted after methyl jasmonate treatment) [Sircar 2008]; DTT (maximum 12% increase of activity observed with 0.1 mM) [Sircar 2011]; the activity is not strictly dependent on the presence of a reducing agent, such as DTT in the reaction mixture [Sircar 2011]
KM in Daucus carota: 0.0548 mM for 4-hydroxybenzaldehyde (apparent Km-value, pH 7.5 and 35°C) [Sircar 2011]; 0.0744 mM for NAD+ (apparent Km-value, pH 7.5 and 35°C) [Sircar 2011]
Specific activity in Daucus carota: 0.0072 µmol/min/mg (constant activity in non-treated root lines, pH 7.5 and 35°C) [Sircar 2011]; 0.0072 µmol/min/mg (up to 6 h of methyl jasmonate treatment, pH 7.5 and 35°C) [Sircar 2011]; 0.0384 µmol/min/mg (peak after 24 h of methyl jasmonate treatment, pH 7.5 and 35°C) [Sircar 2011]; 0.000024 µmol/min/mg (green hairy roots, pH 7.5, 35°C) [Mukherjee 2016]; 0.00036 µmol/min/mg (normal hairy roots, pH 7.5, 35°C) [Mukherjee 2016]
Function in Daucus carota: malfunction (4-hydroxybenzaldehyde dehydrogenase is the final enzyme of 4-hydroxybenzoic acid biosynthesis) [Sircar 2011]; malfunction (hairy roots cultures of Daucus carota turn green under continuous illumination, while the content of the major phenolic compound 4-hydroxybenzoic acid is reduced to half as compared to normal hairy roots cultured in darkness. 4-Hydroxybenzaldehyde dehydrogenase (HBD) activity is suppressed in the green hairy roots. Volatile analysis of 14-day-old green hairy roots reveals higher monoterpene and sesquiterpene contents than found in normal hairy roots, methyl salicylate content is higher in normal hairy roots than in green ones, metabolic phenotype, overview) [Mukherjee 2016]; metabolism (the enzyme is involved in the phenylpropanoid/hydroxybenzoate pathway in the plant, pathway overview) [Mukherjee 2016]; physiological function (plant hydroxybenzoates are common mediators of plant responses of biotic and abiotic stress) [Mukherjee 2016]
Expression in Daucus carota: up-regulated (hairy root cultures of Daucus carota respond to methyl jasmonate treatment with enhanced accumulation of 4-hydroxybenzoic acid) [Sircar 2011]; down-regulated (hairy roots cultures of Daucus carota turn green under continuous illumination, while the content of the major phenolic compound 4-hydroxybenzoic acid is reduced to half as compared to normal hairy roots cultured in darkness. 4-Hydroxybenzaldehyde dehydrogenase (HBD) activity is suppressed in the green hairy roots) [Mukherjee 2016]
Source tissue in Daucus carota: hair root [Sircar 2008]; hairy root (green hairy root cultures. Hairy roots cultures of Daucus carota turn green under continuous illumination, while the content of the major phenolic compound 4-hydroxybenzoic acid is reduced to half as compared to normal hairy roots cultured in darkness. 4-Hydroxybenzaldehyde dehydrogenase (HBD) activity is suppressed in the green hairy roots and 15fold less compared to normal hairy roots. Volatile analysis of 14-day-old green hairy roots reveals higher monoterpene and sesquiterpene contents than found in normal hairy roots, methyl salicylate content is higher in normal hairy roots than in green ones, overview) [Mukherjee 2016]; root [Mukherjee 2016]
pH optimum in Daucus carota: 7.5 [Sircar 2011]; 7.5 (assay at) [Mukherjee 2016]
pH range in Daucus carota: 7-8.4 [Sircar 2008]
Temperature optimum in Daucus carota: 34 °C [Sircar 2008]; 35-40 °C [Sircar 2011]; 35 °C (assay at) [Mukherjee 2016]
Storage in Daucus carota: a loss of 4-hydroxybenzaldehyde dehydrogenase activity to the range of 75%, 35% and 20% of the optimum value is observed when cell-free extracts are frozen in liquid nitrogen and stored at +4, -20 and -80°C, for 24 h, respectively [Sircar 2011]
Names used in Daucus carota: HBD [Sircar 2008, Sircar 2011, Mukherjee 2016]; p-hydroxybenzaldehyde dehydrogenase [Sircar 2008, Mukherjee 2016]; 4-hydroxybenzaldehyde dehydrogenase [Sircar 2011]

Protein in Lithospermum erythrorhizon: studied in [Yazaki 1991]
Natural substrates and products in Lithospermum erythrorhizon: 4-hydroxybenzaldehyde + NAD+ + H2O -> 4-hydroxybenzoate + NADH + H+ (best substrate tested, non beta-oxidative pathway rather than beta-oxidation) [Yazaki 1991]
Substrates and products in Lithospermum erythrorhizon: 2-hydroxybenzaldehyde + NAD+ + H2O -> 2-hydroxybenzoate + NADH + H+ (very low activity) [Yazaki 1991]; 3-hydroxybenzaldehyde + NAD+ + H2O -> 3-hydroxybenzoate + NADH + H+ (48% of the activity compared to 4-hydroxybenzaldehyde) [Yazaki 1991]; benzaldehyde + NAD+ + H2O -> benzoate + NADH + H+ (37.5% of the activity compared to 4-hydroxybenzaldehyde) [Yazaki 1991]; vanillin + NAD+ + H2O -> vanillate + NADH (12.7% of the activity compared to 4-hydroxybenzaldehyde) [Yazaki 1991]
Cofactors in Lithospermum erythrorhizon: NAD+ (absolute requirement, can not be replaced by NADP+) [Yazaki 1991]
Activators (+) in Lithospermum erythrorhizon: ADP (does not act as cofactor, but has some stimulatory effect) [Yazaki 1991]; AMP (does not act as cofactor, but has some stimulatory effect) [Yazaki 1991]; ATP (does not act as cofactor, but has some stimulatory effect, can partly be replaced by ADP or AMP) [Yazaki 1991]; CoA (does not act as cofactor, but has some stimulatory effect) [Yazaki 1991]
Localisation in Lithospermum erythrorhizon: cytoplasm [Yazaki 1991]
Source tissue in Lithospermum erythrorhizon: cell culture [Yazaki 1991]

Protein in Cocos nucifera: studied in [Chakraborty 2008]
Substrates and products in Cocos nucifera: 4-hydroxybenzaldehyde + NAD+ + H2O -> 4-hydroxybenzoate + NADH + H+ [Chakraborty 2008]
Cofactors in Cocos nucifera: NAD+ [Chakraborty 2008]
Activators (+) in Cocos nucifera: chitosan [Chakraborty 2008]
Source tissue in Cocos nucifera: endosperm [Chakraborty 2008]
Names used in Cocos nucifera: HBD [Chakraborty 2008]; p-hydroxybenzaldehyde dehydrogenase [Chakraborty 2008]

Protein in Lithospermum erythrorhizon M18: studied in [Yazaki 1991]
Natural substrates and products in Lithospermum erythrorhizon M18: 4-hydroxybenzaldehyde + NAD+ + H2O -> 4-hydroxybenzoate + NADH + H+ (best substrate tested, non beta-oxidative pathway rather than beta-oxidation) [Yazaki 1991]
Substrates and products in Lithospermum erythrorhizon M18: 2-hydroxybenzaldehyde + NAD+ + H2O -> 2-hydroxybenzoate + NADH + H+ (very low activity) [Yazaki 1991]; 3-hydroxybenzaldehyde + NAD+ + H2O -> 3-hydroxybenzoate + NADH + H+ (48% of the activity compared to 4-hydroxybenzaldehyde) [Yazaki 1991]; benzaldehyde + NAD+ + H2O -> benzoate + NADH + H+ (37.5% of the activity compared to 4-hydroxybenzaldehyde) [Yazaki 1991]; vanillin + NAD+ + H2O -> vanillate + NADH (12.7% of the activity compared to 4-hydroxybenzaldehyde) [Yazaki 1991]

Protein in Bacteria: denitrifying bacterium PC-07 [Bossert 1989]
Natural substrates and products in Bacteria: 4-hydroxybenzaldehyde + NAD+ + H2O -> 4-hydroxybenzoate + NADH + H+ (involved in the degradation pathway of p-cresol) [Bossert 1989]
Cofactors in Bacteria: NAD+ [Bossert 1989]
Source tissue in Bacteria: cell culture [Bossert 1989]

References:
[Yazaki 1991] Yazaki, K.; Heide, L.; Tabata, M. Formation of p-hydroxybenzoic acid from p-coumaric acid by cell free extract of Lithospermum erythrorhizon cell cultures (1991), Phytochemistry, 30, 2233-2236.
[Bossert 1989] Bossert, I.D.; Whited, G.; Gibson, D.T.; Young, L.Y. Anaerobic oxidation of p-cresol mediated by a partially purified methylhydroxylase from a denitrifying bacterium (1989), J. Bacteriol., 171, 2956-2962.
[Sircar 2008] Sircar, D.; Mitra, A. Evidence for p-hydroxybenzoate formation involving enzymatic phenylpropanoid side-chain cleavage in hairy roots of Daucus carota (2008), J. Plant Physiol., 165, 407-414.
[Chakraborty 2008] Chakraborty, M.; Karun, A.; Mitra, A. Accumulation of phenylpropanoid derivatives in chitosan-induced cell suspension culture of Cocos nucifera (2008), J. Plant Physiol., 166, 63-71.
[Sircar 2011] Sircar, D.; Mukherjee, C.; Beuerle, T.; Beerhues, L.; Mitra, A. Characterization of p-hydroxybenzaldehyde dehydrogenase, the final enzyme of p-hydroxybenzoic acid biosynthesis in hairy roots of Daucus carota (2011), Acta Physiol. Plant., 33, 2019-2024.
[Mukherjee 2016] Mukherjee, C.; Samanta, T.; Mitra, A. Redirection of metabolite biosynthesis from hydroxybenzoates to volatile terpenoids in green hairy roots of Daucus carota (2016), Planta, 243, 305-320 .